salicin biosynthesis

Organisms with evidence: Populus trichocarpa, Populus nigra
Source: PlantCyc 17.0

Identifier: PWY-6766
Pathway class: Aromatic Compound Biosynthesis
Linked pathways: benzaldehyde -> benzoate biosynthesis I (CoA-dependent, β-oxidative); benzoate -> benzoate biosynthesis I (CoA-dependent, β-oxidative); benzoyl-CoA -> benzoate biosynthesis I (CoA-dependent, β-oxidative)
Expected taxonomic range: Populus
References: PMID 20177744, 12921436

Summary:
General Background Salicin is a phenolic glycoside (PG) that makes an important contribution to plant defense against herbivores in Populus and Salix species [PMID 20177744, 11504029]. It is the most prevalent salicylate compound in certain northern willows[PMID 12921436]. Studies related to this compound have been undertaken in a number of species including Salix myrsinifolia, Salix purpurea, Salix pentandra, and Populus nigra [PMID 12921436, 20177744]. In general, a number of different phenolic glycosides, including salicortin and salicin can accumulate to extremely high levels in leaves of Populus and Salix species, with exact levels of specific PGs varying based on genotype, environment, time of day, and developmental stage [PMID 17226439, 11504029, 16724272, 5886251]. Interestingly, there is evidence that the creation of large amounts of these compounds may impose a metabolic cost that can negatively impact plant growth [PMID 11504029, 16411958], suggesting that plants must finely tune PG biosynthesis to maximize overall fitness. Salicin may deter herbivore attack when it is hydrolyzed by β-glucosidases to salicyl alcohol in insect guts, possibly leading to the formation of gut lesions [PMID 12921436]. The pathways of PG biosynthesis, including salicin and salicortin biosynthesis have been explored over many years often through the use of radioactive tracers [PMID 16748997, 20177744, 12921436]. Studies in different species, including Salix purpurea and Populus nigra indicate that a number of alternative pathways for PG biosynthesis may exist between and within species suggesting that a "metabolic grid" would be a more appropriate representation of this network of connected reactions [PMID 12921436, 20177744] that lead to the production of these ecologically-important defense compounds. About This Pathway Radiolabeling experiments performed using Populus nigra leaf disks provide experimental support for the reactions depicted in this diagram, however, it is likely that additional reactions and alternative routes lead to the production of salicin in this and other Populus species ([PMID 20177744] (see Figure 5)). For example, there is some evidence that glucosylated-intermediates may be involved in salicin biosynthesis in Salix purpurea and this could occur in Populus as well. In Populus nigra, the use of labeled cinnamic acid (CA) provides evidence that salicin is derived from CA. In addition, loss of the label from the β-carbon of labeled CA suggests that it enters salicortin biosynthesis through the β-oxidative pathway of benzoate biosynthesis, however, it remains possible that two other benzoate biosynthesis pathways identified in plants (benzoate biosynthesis II and benzoate biosynthesis III) as well as other alternative pathways that include o-coumaric acid could also contribute to salicortin production in this species [PMID 20177744]. Competition experiments suggest that the salicyl compounds upstream of salicin are likely derived from benzoyl precursors because the addition of unlabeled benzoate and benzyl alcohol prevent the incorporation of labeled cinnamic acid into salicin [PMID 20177744]. Note that the use of specific cofactors shown for the reactions depicted in this pathway have not been verified experimentally for Populus nigra but have been included based on co-factors used by similar reactions that occur in other species. Additional work will be required to identify the full complement of enzymes and biochemical reactions that lead to salicin production in Populus nigra.

Steps:
1. benzoate + NADH + 2 H+ <=> benzaldehyde + H2O + NAD+ (EC 1.2.1.28; BENZALDEHYDE-DEHYDROGENASE-NAD+-RXN)
   enzyme: benzaldehyde dehydrogenase [Antirrhinum majus], encoded by G-11841; inhibited by benzaldehyde; evidence: PMID 19292760. Note: BALDH is an aldehyde dehydrogenase that plays an important role in the production of benzoic acid and downstream volatile benzenoids in Antirrhinum majus. Its activity can be detected in crude protein extracts (10.52 +/- 1.2 pkat mg^-1) derived from petal lobes. Transcript levels for this enzyme vary both developmentally and diurnally in a manner consistent with the benzoate and volatile benzenoid production pattern. BALDH was able to accept a large number of substrates in vitro including several saturated aliphatic aldehydes, such as acetaldehyde and seven aromatic aldehydes. Within the latter class, the enzyme was most active with benzaldehyde, though also showed reduced activity with phenylacetaldehyde (62%) and trans-cinnamaldehyde (47%). Despite its promiscuity, the apparent Kcat/Km for the enzyme with benzaldehyde (224 +/- 10 mM^-1 s^-1) is roughly five times higher than with phenylacetaldehyde (47 +/- 9 mM^-1 s^-1) suggesting that the former is the preferred aromatic aldehyde substrate in vitro. Over-expression of BALDH in Petunia x hybrida led to increased production of free benzoate and downstream volatile benzenoid compounds confirming the activity of this enzyme in vivo. Despite its high level of activity with acetaldehyde in vitro (apparent Kcat/Km 1081+/- 160 = mM^-1 s^-1), it is unclear whether this enzyme acts on this substrate in vivo. Acetaldehyde is required for pollen germination, but there is no evidence for BALDH transcript expression in pollen either before or a day after pollen germination. However, this does not rule out the possibility that BALDH is involved in acetate formation in floral tissues where it is expressed. Localization studies performed in Arabidopsis and snapdragon indicate that BALDH is a mitochondrial enzyme. Gel filtration chromatography of the enzyme suggest that it is likely to exist as a tetramer.
   enzyme: benzaldehyde dehydrogenase [Arabidopsis thaliana], encoded by AAO4 (AT1G04580); evidence: PMID 19297586. Note: A protein was purified by serial chromatography from seeds and leaves of Arabidopsis thaliana. The protein was shown to have benzaldehyde oxidase activity. This enzyme was recombinantly expressed in E.coli and increased 3 folds the levels of BO activity in the crude bacterial extracts.
2. benzaldehyde + NADH + H+ <=> benzyl alcohol + NAD+ (EC 1.1.1.90; BENZYL-ALC-DEHYDROGENASE-RXN)
   no enzyme is linked to this step in the database
3. benzyl alcohol => salicyl alcohol (RXN-12256)
   no enzyme is linked to this step in the database
4. benzaldehyde => salicylaldehyde (RXN-12261)
   no enzyme is linked to this step in the database
   follows step 1
5. salicylaldehyde + a reduced two electron carrier => salicyl alcohol + an oxidized electron carrier (EC 1; RXN-12254)
   no enzyme is linked to this step in the database
6. UDP-α-D-glucose + salicyl alcohol => H+ + salicin + UDP (EC 2.4.1.172; SALICYL-ALCOHOL-GLUCOSYLTRANSFERASE-RXN)
   no enzyme is linked to this step in the database
   follows step 3

Genes (2): G-11841, AAO4
